# Dasotraline hydrochloride (USAN)
KEGG drug D10870

## Properties
Formula: C16H15Cl2N. HCl
Exact mass: 327.0348
Mol weight: 328.66

## Efficacy
Noradrenalin and dopamine reuptake inhibitor

## Targets
SLC6A2 (NAT1)
SLC6A3 (DAT1)

## Pathways of the targets
Synaptic vesicle cycle (hsa04721)
Dopaminergic synapse (hsa04728)

## Class
Neuropsychiatric agent
DG03059  Noradrenalin and dopamine reuptake inhibitor (NDRI)

## Classification
Drug groups > Neuropsychiatric agent > DG03059  Noradrenalin and dopamine reuptake inhibitor (NDRI) > DG01989  Dasotraline
Target-based classification of drugs > Transporters > Solute carrier family > SLC6 > SLC6A2 (NAT1)
Target-based classification of drugs > Transporters > Solute carrier family > SLC6 > SLC6A3 (DAT1)

## Comment
Treatment of attention deficit hyperactivity disorder (ADHD)
Chemical structure group: DG01989

## Cross-references
CAS: 675126-08-6
PubChem: 319902670
